Organism: Aeromonas salmonicida (strain A449)

Member: Elongation factor P, gene efp (ASA_1086), UniProt A4SJY6
  Location: Cytoplasm
  Function: Involved in peptide bond synthesis. Stimulates efficient translation and peptide-bond synthesis on native or reconstituted 70S ribosomes in vitro. Probably functions indirectly by altering the affinity of the ribosome for aminoacyl-tRNA, thus increasing their reactivity as acceptors for peptidyl transferase.
  Evidence for the pathway: by sequence model

Pathway: polypeptide chain elongation (protein biosynthesis) in Aeromonas salmonicida (strain A449).
